Glycolysis in Buchnera aphidicola subsp. Baizongia pistaciae (strain Bp)

Class: Carbohydrate degradation

Sub-pathway: D-glyceraldehyde 3-phosphate and glycerone phosphate from D-glucose
Step 2 of 4: Glucose-6-phosphate isomerase, gene pgi (bbp_518), UniProt Q89A35, EC 5.3.1.9
  alpha-D-glucose 6-phosphate = beta-D-fructose 6-phosphate [RHEA:11816]
  Location: Cytoplasm
  Evidence for the pathway: by sequence model
Step 3 of 4: ATP-dependent 6-phosphofructokinase, gene pfkA (bbp_284), UniProt P59563, EC 2.7.1.11
  beta-D-fructose 6-phosphate + ATP = beta-D-fructose 1,6-bisphosphate + ADP + H(+) [RHEA:16109]
  Cofactors: Mg(2+)
  Regulation: Allosterically activated by ADP and other diphosphonucleosides, and allosterically inhibited by phosphoenolpyruvate.
  Location: Cytoplasm
  Function: Catalyzes the phosphorylation of D-fructose 6-phosphate to fructose 1,6-bisphosphate by ATP, the first committing step of glycolysis.
  Evidence for the pathway: by sequence model
Step 4 of 4: Fructose-bisphosphate aldolase class 2, gene fbaA (bbp_401), UniProt Q89AB6, EC 4.1.2.13
  beta-D-fructose 1,6-bisphosphate = D-glyceraldehyde 3-phosphate + dihydroxyacetone phosphate [RHEA:14729]
  Cofactors: Zn(2+)
  Function: Catalyzes the aldol condensation of dihydroxyacetone phosphate (DHAP or glycerone-phosphate) with glyceraldehyde 3-phosphate (G3P) to form fructose 1,6-bisphosphate (FBP) in gluconeogenesis and the reverse reaction in glycolysis.

Sub-pathway: D-glyceraldehyde 3-phosphate from glycerone phosphate
Step 1 of 1: Triosephosphate isomerase, gene tpiA (bbp_285), UniProt P59462, EC 5.3.1.1
  D-glyceraldehyde 3-phosphate = dihydroxyacetone phosphate [RHEA:18585]
  Location: Cytoplasm
  Function: Involved in the gluconeogenesis. Catalyzes stereospecifically the conversion of dihydroxyacetone phosphate (DHAP) to D-glyceraldehyde-3-phosphate (G3P).
  Evidence for the pathway: by sequence model

Sub-pathway: pyruvate from D-glyceraldehyde 3-phosphate
Step 1 of 5: Glyceraldehyde-3-phosphate dehydrogenase, gene gapA (bbp_276), UniProt Q89AK1, EC 1.2.1.12
  D-glyceraldehyde 3-phosphate + phosphate + NAD(+) = (2R)-3-phospho-glyceroyl phosphate + NADH + H(+) [RHEA:10300]
  Location: Cytoplasm
  Evidence for the pathway: curator inference
Step 2 of 5: Phosphoglycerate kinase, gene pgk (bbp_400), UniProt P59461, EC 2.7.2.3
  (2R)-3-phosphoglycerate + ATP = (2R)-3-phospho-glyceroyl phosphate + ADP [RHEA:14801]
  Location: Cytoplasm
  Evidence for the pathway: by sequence model
Step 3 of 5: 2,3-bisphosphoglycerate-dependent phosphoglycerate mutase, gene gpmA (bbp_283), UniProt Q89AJ4, EC 5.4.2.11
  (2R)-2-phosphoglycerate = (2R)-3-phosphoglycerate [RHEA:15901]
  Function: Catalyzes the interconversion of 2-phosphoglycerate and 3-phosphoglycerate.
  Evidence for the pathway: by sequence model
Step 4 of 5: Enolase, gene eno (bbp_377), UniProt P59566, EC 4.2.1.11
  (2R)-2-phosphoglycerate = phosphoenolpyruvate + H2O [RHEA:10164]
  Cofactors: Mg(2+)
  Location: Cytoplasm. Secreted. Cell surface
  Function: Catalyzes the reversible conversion of 2-phosphoglycerate (2-PG) into phosphoenolpyruvate (PEP). It is essential for the degradation of carbohydrates via glycolysis.
  Evidence for the pathway: by sequence model
Step 5 of 5: Pyruvate kinase, gene pykA (bbp_297), UniProt Q89AI8, EC 2.7.1.40
  pyruvate + ATP = phosphoenolpyruvate + ADP + H(+) [RHEA:18157]
  Cofactors: Mg(2+), K(+)
  Regulation: Allosterically activated by AMP and by several sugar phosphates. Belongs to type II PK (By similarity).
